MNXR201282: reaction in the MetaNetX namespace

Reaction: streptomycin (MNXM1091) + GTP (MNXM1103553) = diphosphate (MNXM11) + 6-O-guanylylstreptomycin (MNXM1375196)
Mass and charge balanced.

The same reaction in each source database:
- Rhea 69540: streptomycin + GTP = 6-O-guanylylstreptomycin + diphosphate
